Reaction: H2O + Pyridyl-beta-D-galactopyranoside <-> beta-D-Galactose + Pyridine (SABIO-RK)

Escherichia coli: beta-galactosidase (EC 3.2.1.23).
  - H2O + Pyridyl-beta-D-galactopyranoside => beta-D-Galactose + Pyridine; rate law Michaelis-Menten; pH 7.5, 25 °C; Km(Pyridyl-beta-D-galactopyranoside) 0.00084 ± 2e-05 M, kcat 0.029 s^-1, kcat/Km(Pyridyl-beta-D-galactopyranoside) 25 M^-1 s^-1
Escherichia coli: beta-galactosidase (EC 3.2.1.23), ebgA (P06864), ebgC (P0AC73), ebgA (P06864). Source: The catalytic consequences of experimental evolution. Transition-state structure during catalysis by the evolved beta-galactosidases of Escherichia coli (ebg enzymes) changed by a single mutational event (PMID 2505746).
  - Pyridyl-beta-D-galactopyranoside + H2O => beta-D-Galactose + Pyridine
  values for mutant epg_a, pH 7.5, 25.0 °C: Km(Pyridyl-beta-D-galactopyranoside) 0.0016 M, kcat(Pyridyl-beta-D-galactopyranoside) 0.096 s^-1
  values for mutant epg_b, pH 7.5, 25.0 °C: Km(Pyridyl-beta-D-galactopyranoside) 0.0031 M, kcat(Pyridyl-beta-D-galactopyranoside) 0.21 s^-1
Escherichia coli: beta-galactosidase (EC 3.2.1.23), ebgA (P06864), ebgC (P0AC73), ebgC (P0AC73). Source: The catalytic consequences of experimental evolution. Transition-state structure during catalysis by the evolved beta-galactosidases of Escherichia coli (ebg enzymes) changed by a single mutational event (PMID 2505746).
  - Pyridyl-beta-D-galactopyranoside + H2O => Pyridine + beta-D-Galactose
  values for mutant epg_a, pH 7.5, 25.0 °C: Km(Pyridyl-beta-D-galactopyranoside) 0.0016 M, kcat(Pyridyl-beta-D-galactopyranoside) 0.096 s^-1
  values for mutant epg_b, pH 7.5, 25.0 °C: Km(Pyridyl-beta-D-galactopyranoside) 0.0031 M, kcat(Pyridyl-beta-D-galactopyranoside) 0.21 s^-1